LRP6+FZD5
Organism: Homo sapiens

Ligands in cell-cell communication lists:
- WNT1 (Proto-oncogene Wnt-1): listed by CellPhoneDB v5; Signaling by WNT; ligand-receptor; PMID 24532711
- WNT10A (Protein Wnt-10a): listed by CellPhoneDB v5; Signaling by WNT; ligand-receptor; PMID 28733458
- WNT11 (Protein Wnt-11): listed by CellPhoneDB v5; Signaling by WNT; ligand-receptor; PMID 24532711
- WNT16 (Protein Wnt-16): listed by CellPhoneDB v5; Signaling by WNT; ligand-receptor; PMID 24532711
- WNT2 (Protein Wnt-2): listed by CellPhoneDB v5; Signaling by WNT; ligand-receptor; PMID 24532711
- WNT2B (Protein Wnt-2b): listed by CellPhoneDB v5; Signaling by WNT; ligand-receptor; PMID 24532711
- WNT3 (Proto-oncogene Wnt-3): listed by CellPhoneDB v5; Signaling by WNT; ligand-receptor; PMID 24532711
- WNT3A (Protein Wnt-3a): listed by CellPhoneDB v5; Signaling by WNT; ligand-receptor; PMID 24532711
- WNT4 (Protein Wnt-4): listed by CellPhoneDB v5; Signaling by WNT; ligand-receptor; PMID 24532711
- WNT5A (Protein Wnt-5a): listed by CellPhoneDB v5; Signaling by WNT; ligand-receptor; PMID 24532711
- WNT5B (Protein Wnt-5b): listed by CellPhoneDB v5; Signaling by WNT; ligand-receptor; PMID 24532711
- WNT6 (Protein Wnt-6): listed by CellPhoneDB v5; Signaling by WNT; ligand-receptor; PMID 24532711
- WNT7A (Protein Wnt-7a): listed by CellPhoneDB v5; Signaling by WNT; ligand-receptor; PMID 24032637
- WNT7B (Protein Wnt-7b): listed by CellPhoneDB v5; Signaling by WNT; ligand-receptor; PMID 24532711
- WNT8A (Protein Wnt-8a): listed by CellPhoneDB v5; Signaling by WNT; ligand-receptor; PMID 24532711
- WNT8B (Protein Wnt-8b): listed by CellPhoneDB v5; Signaling by WNT; ligand-receptor; PMID 24532711
- WNT9A (Protein Wnt-9a): listed by CellPhoneDB v5; Signaling by WNT; ligand-receptor; PMID 24532711
- WNT9B (Protein Wnt-9b): listed by CellPhoneDB v5; Signaling by WNT; ligand-receptor; PMID 24532711